A KEGG module

## Reaction steps
Step 1: D-Glucuronate => D-Fructuronate. D-Glucuronate <=> D-Fructuronate (R01482, EC 5.3.1.12); catalysed by glucuronate isomerase (uxaC, K01812). Genes: E. coli uxaC.
Step 2: D-Fructuronate => D-Mannonate. D-Mannonate + NAD+ <=> D-Fructuronate + NADH + H+ (R02454, EC 1.1.1.57); catalysed by fructuronate reductase (uxuB, K00040). Genes: E. coli ydfI, uxuB.
Step 3: D-Mannonate => 2-Dehydro-3-deoxy-D-gluconate. D-Mannonate <=> 2-Dehydro-3-deoxy-D-gluconate + H2O (R05606, EC 4.2.1.8); catalysed by mannonate dehydratase (uxuA, K01686), mannonate dehydratase (rspA, manD, K08323). Genes: E. coli uxuA, rspA.
Step 4: 2-Dehydro-3-deoxy-D-gluconate => 2-Dehydro-3-deoxy-6-phospho-D-gluconate. ATP + 2-Dehydro-3-deoxy-D-gluconate <=> ADP + 2-Dehydro-3-deoxy-6-phospho-D-gluconate (R01541, EC 2.7.1.178, 2.7.1.45); catalysed by 2-dehydro-3-deoxygluconokinase (kdgK, K00874). Genes: E. coli kdgK.
Step 5: 2-Dehydro-3-deoxy-6-phospho-D-gluconate => Pyruvate + D-Glyceraldehyde 3-phosphate. 2-Dehydro-3-deoxy-6-phospho-D-gluconate <=> D-Glyceraldehyde 3-phosphate + Pyruvate (R05605, EC 4.1.2.14, 4.1.2.55); catalysed by 2-dehydro-3-deoxyphosphogluconate aldolase / (4S)-4-hydroxy-2-oxoglutarate aldolase (eda, K01625), 2-dehydro-3-deoxy-phosphogluconate aldolase (dgaF, K17463). Genes: E. coli eda.

## Required orthologs, block by block
Step 1: glucuronate isomerase (uxaC, K01812)
Step 2: fructuronate reductase (uxuB, K00040)
Step 3: mannonate dehydratase (uxuA, K01686) or mannonate dehydratase (rspA, manD, K08323)
Step 4: 2-dehydro-3-deoxygluconokinase (kdgK, K00874)
Step 5: 2-dehydro-3-deoxyphosphogluconate aldolase / (4S)-4-hydroxy-2-oxoglutarate aldolase (eda, K01625) or 2-dehydro-3-deoxy-phosphogluconate aldolase (dgaF, K17463)

## Logical definition
K01812 K00040 (K01686,K08323) K00874 (K01625,K17463)

Name of this module: Glucuronate degradation, glucuronate => pyruvate + glyceraldehyde-3P
KEGG module M00061
Class: Pathway modules > Carbohydrate metabolism > Other carbohydrate metabolism

## Pathways
- Pentose phosphate pathway (map00030)
- Pentose and glucuronate interconversions (map00040)
- Metabolic pathways (map01100)

## References
- ASHWELL G et al. Uronic acid metabolism in bacteria. I. Purification and properties of uronic acid isomerase in Escherichia coli. J Biol Chem 235:1559-65 (1960)
